Triaging Down the 2021 Chest Pain Guidelines
Triaging Down the 2021 Chest Pain Guidelines. Tiffany Dong, et al. JACC Case Rep. 2022 Jan 5;4(1):13-20. PMC8743870, F8

Pathway per 2021 ACC/AHA Chest Pain Guidelines for Acute Chest Pain With Intermediate ProbabilityReproduced from the 2021 AHA/ACC/ASE/CHEST/SAEM/SCCT/SCMR chest pain guidelines, Figure 9: Evaluation Algorithm for Patients With Suspected ACS at Intermediate Risk With No Known CAD. ACS = acute coronary syndrome; CAD = coronary artery disease.

Text mining of the figure suggests these Homo sapiens genes: CAD, AN, AR
